Torachrysone
KEGG compound C17672

Properties:
* Formula: C14H14O4
* Exact mass: 246.0892
* Mol weight: 246.26

Classification:
* Lipids > PK  Polyketides > PK13 Aromatic polyketides > PK1302 Naphthalenes and naphthoquinones

Cross-references:
* PubChem: 96024015
* KNApSAcK: C00037918
* NIKKAJI: J156.573G
